Text mining of the figure suggests these Homo sapiens genes: ULK1, ATG13, CP, APP, EIF4E, TSC2, TSC1, RHEB, PRR5, TLR1, TLR2, TLR8, TLR5, TLR4, RHO, ARG1, TP53
Text mining of the figure suggests these Mus musculus genes: Ulk1, Atg13, Cp, App, ap, Eif4e, Mtor, Tsc2, Tsc1, Rheb, Prr5, Tlr1, Tlr2, Tlr8, Tlr5, Tlr4, Rho, Arg1

Caption: Burn injury induces significant alterations in peripheral immunometabolic canonical immune and metabolic signaling pathways compared to healthy controls. mRNA was isolated from PBMC, which was isolated from burn patients or healthy controls, and gene expression was evaluated using nanostring barcoding (nCounter Human Immune Profiling PanCancer CodeSet; 770 genes, and the Human Metabolic Gene CodeSet; 768 genes). Fold changes were generated utilizing nSolver v4.0 and R, and significantly altered (p < 0.05) gene expression data versus healthy controls were plotted on a canonical pathway schematic for specific mTOR, TLR, and NFκB pathways. Key: *, resolved expression value from duplicate entries in the dataset in Figure; A, activating relationship; C, causation; CP, chemical-protein interaction; E, expression; I, inhibition; L, molecular cleavage; P, (de)phosphorylation; PD, protein-DNA binding; PP, protein-protein binding; RB, regulation of binding.
Paper: Multiplexed Human Gene Expression Analysis Reveals a Central Role of the TLR/mTOR/PPARγ and NFkB Axes in Burn and Inhalation Injury-Induced Changes in Systemic Immunometabolism and Long-Term Patient Outcomes. Cressida Mahung, et al. Int J Mol Sci. 2022 Aug;23(16):9418. PMC9409318, F7
Pathway figure: Multiplexed Human Gene Expression Analysis Reveals a Central Role of the TLR/mTOR/PPARG and NFkB Axes in Burn and Inhalation Injury-Induced Changes in Systemic Immunometabolism and Long-Term Patient Outcomes
